L-isoleucine biosynthesis in Magnetospirillum molischianum (Rhodospirillum molischianum)

Class: Amino-acid biosynthesis

Sub-pathway: L-isoleucine from 2-oxobutanoate
Step 2 of 4: Ketol-acid reductoisomerase (NADP(+)), gene ilvC, UniProt O32414, EC 1.1.1.86
  (2R)-2,3-dihydroxy-3-methylbutanoate + NADP(+) = (2S)-2-acetolactate + NADPH + H(+) [RHEA:22068]
  (2R,3R)-2,3-dihydroxy-3-methylpentanoate + NADP(+) = (S)-2-ethyl-2-hydroxy-3-oxobutanoate + NADPH + H(+) [RHEA:13493]
  Cofactors: Mg(2+)
  Function: Involved in the biosynthesis of branched-chain amino acids (BCAA). Catalyzes an alkyl-migration followed by a ketol-acid reduction of (S)-2-acetolactate (S2AL) to yield (R)-2,3-dihydroxy-isovalerate. In the isomerase reaction, S2AL is rearranged via a Mg-dependent methyl migration to produce 3-hydroxy-3-methyl-2-ketobutyrate (HMKB). In the reductase reaction, this 2-ketoacid undergoes a metal-dependent reduction by NADPH to yield (R)-2,3-dihydroxy-isovalerate.
  Evidence for the pathway: by sequence model
